Relations of Homo sapiens CYP11B1 in Comparative Toxicogenomics Database, through Pathway Commons
This database curates links between chemicals and genes. Its gene-to-gene pairs are inferred by rule, often only because both genes are linked to the same chemical, so the cited papers may not show a direct effect.

CYP11B1 catalyses a step that follows the step catalysed by HSD11B1 [PMID 15877012, 16030167, 16054388, 16751407, 22178014, 23264615 and 1 more].
CYP11B1 catalyses a step that precedes the step catalysed by ABCB1 [PMID 16054388, 19900470, 22172629, 22464980]; AGT [PMID 16054388, 19900470, 22100847, 22172629, 28235592]; AKR1D1 [PMID 16054388, 19900470, 21276783, 22172629, 30928400]; CYP3A4 [PMID 2271712, 11907490, 15025748, 15941677, 16024008, 16054388 and 2 more]; HSD11B1 [PMID 16054388, 17761898, 19900470, 22172629, 26859423]; HSD11B2 [PMID 16054388, 17515840, 19696010, 19900470, 22172629, 22796344 and 1 more]; IFNB1 [PMID 16054388, 19900470, 22172629, 23507702]; IGF2 [PMID 16054388, 19900470, 22172629, 23507702]; NPPA [PMID 2434734, 2931268, 16054388, 19900470, 22172629]; PAEP [PMID 16054388, 17649829, 19900470, 22172629]; POMC [PMID 1321309, 11082157, 15019247, 16054388, 19900470, 21466817 and 2 more].
CYP11B1 changes the state of AR [PMID 11956172, 12676605, 16054388, 19900470, 22172629, 29162470 and 1 more]; CSF2 [PMID 10460758, 16054388, 19900470, 22172629]; CXCL8 [PMID 16054388, 19900470, 22172629, 29935159]; CYP3A4 [PMID 16054388]; ESR1 [PMID 12676605, 16054388, 19900470, 22172629, 29625166]; HSD11B2 [PMID 16054388, 19900470, 22172629, 22273746]; HSD3B1 [PMID 16054388, 19900470, 22172629, 25526675]; IFNG [PMID 15663561, 16054388, 19900470, 22172629]; IL10 [PMID 16054388, 19900470, 22172629, 29777833]; IL2 [PMID 16054388, 19900470, 22172629, 29777833]; IL5 [PMID 15663561, 16054388, 19900470, 22172629]; IL6 [PMID 16054388, 16255036, 19900470, 22172629]; KLK1 [PMID 7473517, 16054388, 19900470, 22172629]; NR1I2 [PMID 16054388, 16054614]; NR3C1 [PMID 11861974, 11956172, 15362971, 15705660, 15761029, 15883974 and 6 more]; NR3C2 [PMID 16054388, 16061183]; SERPINB1 [PMID 16054388, 19900470, 22172629, 25447644]; SHBG [PMID 16054388, 25349334]; TNF [PMID 16054388, 19900470, 22172629, 29777833]; TRAF6 [PMID 16054388, 29625166].
CYP11B1 controls consumption of 11-deoxycorticosterone [PMID 11196410, 16054388]; 11-deoxycortisol [PMID 1594605, 1741400, 2022736, 2592361, 8506298, 8768848 and 8 more]; Methandrostenolone [PMID 22885098]; cortisol [PMID 16030167]; oxo steroid [PMID 16054388, 19900470, 22172629].
CYP11B1 controls production of 11-deoxycorticosterone [PMID 19900470]; 18-hydroxycortisol [PMID 15356073]; Methandrostenolone [PMID 22885098]; corticosterone [PMID 16054388]; cortisol [PMID 1741400, 2592361, 9536209, 16054388, 19900470, 22172629].
CYP11B1 has its expression controlled by AGT [PMID 19900470].
CYP11B1 is affected by 1,2,5,6,9,10-hexabromocyclododecane [PMID 25765474]; 18-hydroxydeoxycorticosterone [PMID 11549669]; 2,2',4,4',5,5'-hexachlorobiphenyl [PMID 25765474]; 2,2',4,4'-Tetrabromodiphenyl ether [PMID 25765474]; 2,3,3',4,4',5-Hexachlorobiphenyl [PMID 16396990]; 2,3,7,8-tetrachlorodibenzodioxine [PMID 25765474]; 2-(2-amino-3-methoxyphenyl)chromen-4-one [PMID 22172629]; 3',5'-cyclic AMP [PMID 22172629]; 3,3',4,4',5-pentachlorobiphenyl [PMID 15703266, 16216300, 16396990, 25765474]; 3,3',4,4'-tetrachlorobiphenyl [PMID 16396990]; 3,4,5,3',4',5'-Hexachlorobiphenyl [PMID 16396990]; 4,4'-sulfonyldiphenol [PMID 26751127]; 4-(5,6,7,8-tetrahydroimidazo[1,5-a]pyridin-5-yl)benzonitrile [PMID 15743198, 15771425, 15985365, 21341743]; 8-Br-cAMP [PMID 22079614, 22172629, 22546480, 34896276]; 9,9-bis(4-hydroxyphenyl)fluorene [PMID 35987080]; Itraconazole; Mitotane [PMID 19900470, 22546480, 23696597]; N-[2-(4-bromocinnamylamino)ethyl]isoquinoline-5-sulfonamide [PMID 22172629]; N-acetyl-L-cysteine [PMID 25617244]; Triptolide [PMID 31557376]; alpha-naphthoflavone [PMID 22172629]; apigenin [PMID 22172629]; benidipine [PMID 18331727]; benzo[a]pyrene [PMID 27901495]; beta-naphthoflavone [PMID 22172629].
CYP11B1 is affected by bifenthrin [PMID 34896276]; bis(2-ethylhexyl) phthalate [PMID 31163220, 33983380]; bisphenol A [PMID 26751127]; bisphenol F [PMID 26751127]; bucladesine [PMID 35987080]; colforsin daropate hydrochloride [PMID 12525251, 17080404, 18651133, 19164467, 19900470, 21256172 and 4 more]; deoxynivalenol [PMID 22982764]; enniatin [PMID 25625232]; ethanol [PMID 29524503]; fluorotelomer alcohol [PMID 20615422]; hexachlorocyclohexane [PMID 17080404]; hydroxyitraconazole; ketoconazole [PMID 15743198, 15771425]; methylmercury chloride [PMID 25765474]; perflubron [PMID 25871633]; perfluorooctane-1-sulfonic acid [PMID 25765474]; posaconazole; potassium chloride [PMID 18331727]; proanthocyanidin [PMID 26802905]; prochloraz [PMID 19733639]; quercetin [PMID 22172629]; rotenone [PMID 25617244]; tetramethylpyrazine [PMID 15520497]; torcetrapib [PMID 19164467, 25617244, 28235592]; tributylstannane [PMID 25765474, 29549738].
CYP11B1 is affected by triphenyltin analog [PMID 29549738, 31765896]; valproic acid [PMID 29154799].